Type: protein
Organism: Homo sapiens

Targets:
1. [this protein] is a component of Elongin E3-Cul-5 (complex). PMID 19300455
2. [this protein] is a component of VCB-Cul2 (complex). PMID 11574546

Regulator: ELOB
Identifier: Q15370
Protein name: Elongin-B